Pathway figure: Sonic hedgehog pathway for the treatment of inflammatory diseases: implications and opportunities for future research
Paper: Sonic hedgehog pathway for the treatment of inflammatory diseases: implications and opportunities for future research. Marco Palla, et al. J Immunother Cancer. 2022;10(6):e004397. PMC9204405, F1
Candidate Homo sapiens genes, from OCR of the figure and alias matching: TAM, CCR2, CCL3, CCL2, IL6, STAT3, IL10

Caption: Mehanisms of immune modulation by HH/GLI signaling in cancer and inflammation. Cancer cell release CCL2/3 in response to oncogenic HH/GLI signaling, thereby recruiting TAMs and immunosuppressive MDSCs, 2. HH/GLI-induced PDL-1 expression in cancer and dendritic cells inhibits tumor specific cytotoxic T-cells via binding to PD-1. GLI, glioma-associated oncogene; HH, Hedgehog; MDSCs, myeloid-derived suppressor cells; TAMs, tumor-associated macrophages; FDA, Food and Drug Administration; EMA, European Medicines Agency.
